Text mining of the figure suggests these Homo sapiens genes: CYLD, DTX4, TBK1, TRIM27, IRF3, TRIM21, CXCL10
Text mining of the figure suggests these Mus musculus genes: Cyld, Traf3, Dtx4, Tbk1, Trim27, Irf3, Trim21, Ifna, Cxcl10

Caption: Regulation of the IRF3 signaling pathway by the UPS following LPS exposure. Binding of PAMP to intracellular PRR results in the autoactivation of the E3 ubiquitin ligase TRAF3 which activates the downstream TBK1/IKK1ε kinase complex by generating K63-linked polyubiquitin chains. The TBK1/IKK1ε complex catalyzes the phosphorylation of IRF3, thereby inducing its nuclear translocation and the transcription of genes coding for type I IFN. A prolonged activation of TBK1/IKK1ε by TRAF3 is prevented by the E3 ubiquitin ligases DTX4, TRIP, and TRIM27 which modify TBK1/IKK1ε with K48-linked polyubiquitin chains and target it for proteasomal degradation. Negative feedback mechanisms also include the upregulation of the CYLD and TRIM21 proteins which remove K63-linkages and target IRF3 for proteasomal degradation, respectively.
Paper: The Ubiquitin–Proteasome System in Immune Cells. Gonca Çetin, et al. Biomolecules. 2021 Jan;11(1):60. PMC7824874, F3
Pathway figure: The IRF3 signaling pathway by the UPS following LPS exposure
